A KEGG ortholog group

The ortholog described above: dynein regulatory complex subunit 9
KEGG ortholog K24841
Symbol: IQCG, DRC9

[Genes in model organisms]
  Homo sapiens (human): DRC9
  Drosophila melanogaster (fruit fly): 3R:complement(<27515911..>27517257) CG13972
  Rattus norvegicus (rat): Drc9
